PSMD6: innate immunity interactions
Curated in InnateDB. Organism: Homo sapiens.

ZFAND2B interacts with PSMD6 (physical association). anti tag coimmunoprecipitation, epithelial cell, embryonic kidney cell line, PMID 26186194